Classical epithelial-mesenchymal transition (EMT) and alternative cell death process-driven blebbishield metastatic-witch (BMW) pathways to cancer metastasis
Classical epithelial-mesenchymal transition (EMT) and alternative cell death process-driven blebbishield metastatic-witch (BMW) pathways to cancer metastasis. Goodwin G. Jinesh, et al. Signal Transduct Target Ther. 2022;7:296. PMC9399134, F2

Alternative cell death process-dependent BMW pathway for metastasis. The metastatic events start with the initiation of the reversible cell death process. Upon initiation of apoptosis, an acidic environment, and enhanced endocytosis initiate the cell fusion behavior in apoptotic cells. ARAR1 and K-Ras drive the protection of anti-apoptotic mRNAs (IAPs) and IRES translation. Membrane fusion initiates the reassembly of apoptotic blebs to form blebbishields. Blebbishield-blebbishield fusion results in the transformed spheroid state with multiple copies of genomes inside. The nuclear membrane disappears during this stage. Depending on mitochondrial dysfunction and ATP scarcity, the cells can enter an irreversible secondary necrotic state. In parallel, DAMPs (indicated by black or maroon smoky trails from apoptotic and secondary necrotic cells, respectively) attract immune cells to the scene promoting an immune cell-cancer cell hybrid (analogous to a transformed state). The hybrids acquire migratory capacity and use homing signals of immune cells to reach target organs (BMW transport) and use immune cell identity to evade the immune system to establish metastasis. During the transformed spheroid state, p53 is suppressed from expression to suppress apoptosis. The transformed spheres then reorganize their fusogenic lipid membranes (retracted inside from the surface) and reform the nuclear membrane and release individual polarized cancer cells outside the spheroid (Exit phase). The cells released from the transformed state can be polyploid, aneuploid, or diploid to augment genomic instability and heterogeneity. The exited cells may undergo further round of apoptosis due to reactivation of genomic checkpoints, undergo cell division, or undergo cell cycle arrest to augment genomic instability. DAMP damage-associated molecular patterns, MOMP mitochondrial outer membrane permeabilization, BMW transport blebbishield-mediated metastatic-witch transport, PS phosphatidyl serine, CIN chromosomal instability, HSPs heat-shock proteins

Automatic matches of the figure's words to Homo sapiens gene names (unchecked): ATR, ATM, MYC, FUSE, CDC42, CD47, APCS, HMGB1
Automatic matches of the figure's words to Mus musculus gene names (unchecked): Atr, Atm, Ps, Myc, Cdc42, Cd47, Apcs, Hmgb1
